One subsystem of iAM_Pv461, a genome-scale metabolic model of Plasmodium vivax Sal-1: 1 reaction and 1 gene.
The model file names no subsystems; reactions are grouped by the subsystem or pathway that their identifiers have in BiGG, VMH, KEGG or MetaCyc, so a group may be only a fragment of its pathway.

reaction | equation | compartment | EC | gene rule | PMID
L-lysine-alpha-ketoglutarate reductase | 2-Oxoglutarate + H+ + L-Lysine + NADPH → H2O + NADP+ + L Saccharopine | cytosol | - | PVX_002600 | -

Subsystem: Amino acid metabolism: Lysine degradation